Drug: Orphenadrine citrate (USP)
KEGG drug D00774
Also called: Norflex (TN)

## Properties
* Formula: C18H23NO. C6H8O7
* Exact mass: 461.2050
* Mol weight: 461.50

## Efficacy
* Skeletal muscle relaxant

## Pathways of the targets
* Calcium signaling pathway (hsa04020)
* Neuroactive ligand-receptor interaction (hsa04080)
* Glutamatergic synapse (hsa04724)

## Class
* Neuropsychiatric agent
* DG01491  Muscarinic cholinergic receptor antagonist
* DG01745  Anticholinergic antiparkinson agent
* Musculo-skeletal system agent
* DG02029  Muscle relaxant
* DG01974  Centrally acting muscle relaxant

## Products
* ORPHENADRINE CITRATE (A-S Medication Solutions), ORPHENADRINE CITRATE (A-S Medication Solutions), ORPHENADRINE CITRATE (A-S Medication Solutions), ORPHENADRINE CITRATE (Actavis Pharma), NORFLEX (Advanced Rx Pharmacy of Tennessee), ORPHENADRINE CITRATE (Akorn), ORPHENADRINE CITRATE (Amneal Pharmaceuticals of New York LLC), ORPHENADRINE CITRATE (Bryant Ranch Prepack), ORPHENADRINE CITRATE (Bryant Ranch Prepack), ORPHENADRINE CITRATE (DIRECT RX), ORPHENADRINE CITRATE (Direct_Rx), ORPHENADRINE CITRATE (Eon Labs), ORPHENADRINE CITRATE (Lake Erie Medical DBA Quality Care Products LLC), ORPHENADRINE CITRATE (Lupin Pharmaceuticals), ORPHENADRINE CITRATE (NuCare Pharmaceuticals), ORPHENADRINE CITRATE (PD-Rx Pharmaceuticals), ORPHENADRINE CITRATE (Preferred Pharmaceuticals), ORPHENADRINE CITRATE (Proficient Rx LP), ORPHENADRINE CITRATE (Proficient Rx LP), ORPHENADRINE CITRATE (RedPharm Drug), ORPHENADRINE CITRATE (St. Mary's Medical Park Pharmacy), ORPHENADRINE CITRATE (West-Ward Pharmaceuticals Corp.)

## Classification
* Anatomical Therapeutic Chemical (ATC) classification > M MUSCULO-SKELETAL SYSTEM > M03 MUSCLE RELAXANTS > M03B MUSCLE RELAXANTS, CENTRALLY ACTING AGENTS > M03BC Ethers, chemically close to antihistamines > M03BC01 Orphenadrine (citrate)
* USP drug classification > Skeletal Muscle Relaxants > Orphenadrine
* Drug groups > Neuropsychiatric agent > DG01491  Muscarinic cholinergic receptor antagonist > DG01745  Anticholinergic antiparkinson agent > DG01252  Orphenadrine
* Drug groups > Musculo-skeletal system agent > DG02029  Muscle relaxant > DG01974  Centrally acting muscle relaxant > DG01252  Orphenadrine
* Target-based classification of drugs > G Protein-coupled receptors > Rhodopsin family > Histamine > HRH1
* Target-based classification of drugs > Ion channels > Ligand-gated ion channels > Glutamate (ionotropic), NMDA > GRIN (NMDAR)

## Comment
* ATC code: M03BC01
* Chemical structure group: DG01252
* Product (DG01252): D00774<US>
* Product (mixture): D11849<US>

## Cross-references
* CAS: 4682-36-4
* PubChem: 7847839
* LigandBox: D00774
* NIKKAJI: J244.696K
